Ligand: CD160
Organism: Homo sapiens
Protein name: CD160 antigen

Receptors in cell-cell communication lists:
1. TNFRSF14 (Tumor necrosis factor receptor superfamily member 14): listed by CellChatDB v2, CellPhoneDB v5, CellTalkDB, Cellinker (via LIANA), ConnectomeDB2025, ICELLNET (via LIANA), ICELLNET v2, NicheNet v2, connectomeDB2020; CD160 signalling; cell-cell contact; Signaling by Tumor necrosis factor; adhesion-adhesion; Checkpoint: TNF; secreted ligand; PMID 21959263, 18193050